Equation: 6-sulfo-D-fucose + NAD(+) = 6-deoxy-6-sulfo-D-galactono-1,5-lactone + NADH + H(+)
Left side:
- 6-sulfo-D-fucose [6-sulfo-D-fucose(1−)]: CHEBI:235529; formula C6H11O8S, charge -1; SMILES O=S(=O)([O-])C[C@H]1OC(O)[C@H](O)[C@@H](O)[C@H]1O
- NAD(+) [NAD(1−)]: CHEBI:57540; formula C21H26N7O14P2, charge -1; SMILES NC(=O)c1ccc[n+]([C@@H]2O[C@H](COP(=O)([O-])OP(=O)([O-])OC[C@H]3O[C@@H](n4cnc5c(N)ncnc54)[C@H](O)[C@@H]3O)[C@@H](O)[C@H]2O)c1
Right side:
- 6-deoxy-6-sulfo-D-galactono-1,5-lactone [6-deoxy-6-sulfo-D-galactono-1,5-lactone(1−)]: CHEBI:235530; formula C6H9O8S, charge -1; SMILES O=C1O[C@H](CS(=O)(=O)[O-])[C@H](O)[C@H](O)[C@H]1O
- NADH [NADH(2−)]: CHEBI:57945; formula C21H27N7O14P2, charge -2; SMILES NC(=O)C1=CN([C@@H]2O[C@H](COP(=O)([O-])OP(=O)([O-])OC[C@H]3O[C@@H](n4cnc5c(N)ncnc54)[C@H](O)[C@@H]3O)[C@@H](O)[C@H]2O)C=CC1
- H(+) [hydron]: CHEBI:15378; formula H, charge 1; SMILES [H+]
Reaction SMILES (left to right): O=S(=O)([O-])C[C@H]1OC(O)[C@H](O)[C@@H](O)[C@H]1O.NC(=O)C1=CC=C[N+]([C@@H]2O[C@H](COP(=O)([O-])OP(=O)([O-])OC[C@H]3O[C@@H](N4C=NC5=C4N=CN=C5N)[C@H](O)[C@@H]3O)[C@@H](O)[C@H]2O)=C1>>O=C1O[C@H](CS(=O)(=O)[O-])[C@H](O)[C@H](O)[C@H]1O.NC(=O)C1=CN([C@@H]2O[C@H](COP(=O)([O-])OP(=O)([O-])OC[C@H]3O[C@@H](N4C=NC5=C4N=CN=C5N)[C@H](O)[C@@H]3O)[C@@H](O)[C@H]2O)C=CC1.[H+]
Status: approved, chemically balanced.

Enzymes curated in Swiss-Prot (1 proteins, 1 organisms):
- Paracoccus wurundjeri: sfcH (P0DY84; physiological direction left-to-right; experimental; PMID:40823846)

Literature: PMID:40823846

Enzyme classification: EC 1.1.1.444, sulfofucose 1-dehydrogenase
Cross-references: MetaCyc RXN-25599; KEGG R13611
Rhea entry RHEA:86343.
